tryptamine 5-hydroxylase
KEGG ortholog K24541
Symbol: CYP71P1
EC: 1.14.14.186

[Reactions catalysed]
* Tryptamine + [Reduced NADPH---hemoprotein reductase] + Oxygen <=> Serotonin + [Oxidized NADPH---hemoprotein reductase] + H2O (R12659)

[Pathways]
* Tryptophan metabolism (map00380)
* Metabolic pathways (map01100)
* Biosynthesis of secondary metabolites (map01110)

[Modules]
* Melatonin biosynthesis, plants, tryptophan => serotonin => melatonin (M00936)

[Functional classification]
* KEGG Orthology (KO) > Brite Hierarchies > Protein families: metabolism > Cytochrome P450
* Enzymes > 1. Oxidoreductases > 1.14  Acting on paired donors, with incorporation or reduction of molecular oxygen > 1.14.14  With reduced flavin or flavoprotein as one donor, and incorporation of one atom of oxygen into the other donor > 1.14.14.186  tryptamine 5-hydroxylase
* Cytochrome P450 > Cytochrome P450, plant type > CYP71 family

[Genes in model organisms]
* Oryza sativa japonica (Japanese rice): CYP71P1

[References]
* Fujiwara T et al. Sekiguchi lesion gene encodes a cytochrome P450 monooxygenase that catalyzes conversion of tryptamine to serotonin in rice. J Biol Chem 285:11308-13 (2010) doi:10.1074/jbc.M109.091371
